# FBXL3
Type: protein
Organism: Homo sapiens
Identifier: Q9UKT7
Protein name: F-box/LRR-repeat protein 3

Targets:
- FBXL3 up-regulates the activity of Cullin 1-RBX1-Skp1 (complex) by binding. PMID 17463251
- FBXL3 destabilizes CRY2 by binding. PMID 17463251